Cytokinetic bridge;Microtubules;Mitotic spindle
Organism: Homo sapiens
Source: HPA subcellular, main location

Members (6):
ANAPC7, FGFR1, HIGD1B, IQCB1, KIF2B, TTC28